Reaction: 7alpha,12alpha,26-trihydroxy-5beta-cholestan-3-one (MNXM1103395) + H(+) (MNXM1) + NADPH (MNXM738702) = (25R)-5beta-cholestane-3alpha,7alpha,12alpha,26-tetrol (MNXM1104088) + NADP(+) (MNXM5)
Mass and charge balanced.
Compounds:
- 7alpha,12alpha,26-trihydroxy-5beta-cholestan-3-one (MNXM1103395; chebi:48834), C27H46O4, charge 0, SMILES CC(CO)CCC[C@@H](C)[C@H]1CC[C@H]2[C@@H]3[C@H](O)C[C@@H]4CC(=O)CC[C@]4(C)[C@H]3C[C@H](O)[C@]12C
- H(+) (MNXM1; mnx:PROTON), H, charge 1, SMILES [H+]
- NADPH (MNXM738702; chebi:57783), C21H26N7O17P3, charge -4, SMILES NC(=O)C1=CN([C@@H]2O[C@H](COP(=O)([O-])OP(=O)([O-])OC[C@H]3O[C@@H](N4C=NC5=C4N=CN=C5N)[C@H](OP(=O)([O-])[O-])[C@@H]3O)[C@@H](O)[C@H]2O)C=CC1
- (25R)-5beta-cholestane-3alpha,7alpha,12alpha,26-tetrol (MNXM1104088; chebi:48939), C27H48O4, charge 0, SMILES C[C@@H](CO)CCC[C@@H](C)[C@H]1CC[C@H]2[C@@H]3[C@H](O)C[C@@H]4C[C@H](O)CC[C@]4(C)[C@H]3C[C@H](O)[C@]12C
- NADP(+) (MNXM5; chebi:58349), C21H25N7O17P3, charge -3, SMILES NC(=O)C1=CC=C[N+]([C@@H]2O[C@H](COP(=O)([O-])OP(=O)([O-])OC[C@H]3O[C@@H](N4C=NC5=C4N=CN=C5N)[C@H](OP(=O)([O-])[O-])[C@@H]3O)[C@@H](O)[C@H]2O)=C1

The same reaction in each source database:
- BiGG: Nicotinamide adenine dinucleotide phosphate + 3alpha,7alpha,12alpha,26-Tetrahydroxy-5beta-cholestane = H+ + Nicotinamide adenine dinucleotide phosphate - reduced + 5Beta-Cholestan-7Alpha,12Alpha,27-Triol-3-One
- VMH: h + Nicotinamide adenine dinucleotide phosphate - reduced + 5Beta-Cholestan-7Alpha,12Alpha,27-Triol-3-One => Nicotinamide adenine dinucleotide phosphate + 5beta-cholestane-3alpha,7alpha,12alpha,26-tetrol

Names: 3Alpha-Hydroxysteroid 3-Dehydrogenase (Si-Specific)

Source identifiers: BiGG HMR_1770, VMH HMR_1770
MetaNetX MNXR158455
